Data on one enzyme class from the literature (BRENDA) (part 4 of 4)
Natural substrates and products in Porphyromonas gingivalis W83: meso-2,6-diaminoheptanedioate + H2O + NADP+ -> L-2-amino-6-oxoheptanedioate + NH3 + NADPH + H+ [Stone 2015]

Enzyme: EC 1.4.1.16: diaminopimelate dehydrogenase.
Protein in Porphyromonas gingivalis W83: PG_0806 (Q7MW40) [Stone 2015, Ma 2017, Wang 2018]
Protein in no activity in Chlamydomonas reinhardtii / no activity in Glycine max / no activity in Nicotiana tabacum / no activity in Zea mays: studied in [Chatterjee 1994]
Protein in no activity in Escherichia coli: strains ICR 0010, K12, ICR 0050 and IFO 3301 [Misono 1986a]
Protein in no activity in Klebsiella pneumoniae: strains IFO 125059 and 12019 [Misono 1986a]
Protein in no activity in Staphylococcus aureus: studied in [Misono 1986a]

References:
[Chatterjee 1994] Chatterjee, S.P.; Singh, B.K.; Gilvarg, C. Biosynthesis of lysine in plants: the putative role of meso-diaminopimelate dehydrogenase (1994), Plant Mol. Biol., 26, 285-290.
[Misono 1986a] Misono, H.; Ogasawara, M.; Nagasaki, S. Characterization of meso-diaminopimelate dehydrogenase from Corynebacterium glutamicum and its distribution in bacteria (1986), Agric. Biol. Chem., 50, 2729-2734.
[Stone 2015] Stone, V.N.; Parikh, H.I.; El-rami, F.; Ge, X.; Chen, W.; Zhang, Y.; Kellogg, G.E.; Xu, P. Identification of small-molecule inhibitors against meso-2,6-diaminopimelate dehydrogenase from Porphyromonas gingivalis (2015), PLoS ONE, 10, e0141126 .
[Ma 2017] Ma, H.; Stone, V.N.; Wang, H.; Kellogg, G.E.; Xu, P.; Zhang, Y. Diaminopimelic acid (DAP) analogs bearing isoxazoline moiety as selective inhibitors against meso-diaminopimelate dehydrogenase (m-Ddh) from Porphyromonas gingivalis (2017), Bioorg. Med. Chem. Lett., 27, 3840-3844 .
[Wang 2018] Wang, H.; Kellogg, G.E.; Xu, P.; Zhang, Y. Exploring the binding mechanisms of diaminopimelic acid analogs to meso-diaminopimelate dehydrogenase by molecular modeling (2018), J. Mol. Graph. Model., 83, 100-111 .